# ARID3B
Organism: Homo sapiens
Identifier: Q8IVW6
Protein name: AT-rich interactive domain-containing protein 3B

Regulation collected from pathway and interaction resources:
AR (Androgen receptor) regulates transcription of ARID3B [HTRIdb; PMID 20610535]
hsa-miR-125a targets the mRNA of ARID3B [miR2Disease, miRTarBase, miRecords; PMID 19881956]
hsa-miR-125b targets the mRNA of ARID3B [miRTarBase; PMID 22307404]

Intercellular roles and location: intracellular